Candidate Homo sapiens genes, from OCR of the figure and alias matching: CD22, SYK, BCR, LYN, BTK, BLNK, BLK, GRB2, BCL10, CD81, NPB, CD19, RHEB, TSC2, PROC, GC, RAE1, PTEN, RBL2, BAD

Caption: Combined Ibr + AS treatment modulates both upstream and downstream effectors of the BCR (A, B) PI3K-AKT signaling pathways. KEGG (58, 59) pathway graphs rendered by “pathview” (57) R package for the “B-cell receptor signaling pathway” (hsa04662) and “PI3K-Akt signaling pathway” (hsa04151). Rectangular boxes represent proteins and circles, metabolites. Boxes with rounded corners contain references to other pathways. Rectangular boxes are divided into three segments; from left to right, these segments represent: single treatment with AS, single with Ibr, and combined treatment with Ibr and AS. Segments are colored based on the log2 FCs relative to the DMSO control of the RNA transcripts of the respective proteins. Proteins encoded by genes that are not differentially expressed nor members of a potentially relevant module (lightgreen, salmon, darkmagenta, lightcyan1 or cyan) are shown in gray. White rectangular boxes correspond to RNA transcripts that were considered non-expressed or undetected. Canine genes (Entrez IDs) were mapped to their human orthologs. (A) Despite reduced protein expression of BTK, Ibrutinib treatment led to increased BTK mRNA levels, suggesting compensatory mechanisms. Nevertheless, FOS, the gene encoding a subunit of the AP-1 transcription factor, a downstream effector of the BCR pathway, was significantly downregulated. Note that the gray box labeled “PI3K” represents the catalytic (PIK3CA, PIK3CB, PIK3CD, and PIK3CG) and regulatory subunits (PIK3R1, PIK3R2, PIK3R3, PIK3R5, and PIK3R6) of the PI3K enzyme complex. (B) AS treatment selectively inhibited PI3K activation. We see strongest downregulation of PI3K class IA and upregulation of PI3K class I B in the combined treatment group. PI3K class I B constitutes the main target of AS, PIK3CG, as well as its regulatory subunits PIK3R5 and PIK3R6 which Ibr + AS seem to especially be influencing. Downstream thereof is AKT, an upstream regulator of MYC and BCL2. Although the isoform AKT3 was upregulated in Ibr + AS, MYC expression was substantially higher and BCL2 expression was substantially lower in the combined treatment
Paper: Transcriptomic profiling in canine B-cell lymphoma supports a synergistic effect of BTK and PI3K inhibitors. Xenia Lainscsek, et al. Front Vet Sci. 2025;12(NA). PMC12063356, F5
Pathway figure: Combined Ibr + AS treatment modulates both upstream and downstream effectors of the BCR (A, B) PI3K-AKT signaling pathways
